Am 580
Mus musculus, Comparative Toxicogenomics Database, MeSH C068073

Am 580 results in decreased activity of protein:
- Capn1, Capn2 (PMID 17460283)

Am 580 results in decreased expression of mRNA:
- Capn1, Capn2 (PMID 17460283)

Interactions in context:
- Am 580 inhibits the reaction [Hydrogen Peroxide results in increased activity of CAPN2 protein] (PMID 17460283)
- Am 580 inhibits the reaction [Hydrogen Peroxide results in increased expression of CAPN2 mRNA] (PMID 17460283)

Effects on cell and tissue processes:
- Am 580 inhibits the reaction [Tetradecanoylphorbol Acetate results in increased ornithine catabolic process, by decarboxylation], in Fibroblasts, Cell Line (PMID 2884032)
- Am 580 results in decreased positive regulation of cell population proliferation, in Melanocytes, Cell Line, Tumor (PMID 2884032)
- Am 580 results in increased positive regulation of epithelial cell differentiation, in Embryo, Mammalian, Testis, Epithelial Cells, Cell Line, Tumor (PMID 2884032)
- Am 580 results in increased positive regulation of retinoic acid receptor signaling pathway, in Embryo, Mammalian, Fibroblasts, Cell Line (PMID 26820057)
